A KEGG ortholog group

Pathways:
- RNA degradation (map03018)

Diseases:
- Dyskeratosis congenita (H00507)
- Spermatogenic failure (H01282)
- Pulmonary fibrosis and/or bone marrow failure, telomere-related (H02569)

Functional classification:
- KEGG Orthology (KO) > Brite Hierarchies > Protein families: genetic information processing > Messenger RNA biogenesis
- Enzymes > 3. Hydrolases > 3.1  Acting on ester bonds > 3.1.13  Exoribonucleases producing 5'-phosphomonoesters > 3.1.13.4  this ortholog
- Messenger RNA biogenesis > Eukaryotic type > mRNA degradation factors > 3'-5' decay > Other 3'-5' decay factors

The ortholog described above: poly(A)-specific ribonuclease
KEGG ortholog K01148
Symbol: PARN, PNLDC1
EC: 3.1.13.4

Genes in model organisms:
- Homo sapiens (human): PNLDC1, PARN
- Mus musculus (house mouse): Pnldc1, Parn
- Caenorhabditis elegans (nematode): parn-1
- Arabidopsis thaliana (thale cress): AHG2, AT3G25430, LOH1
- Rattus norvegicus (rat): Parn, Pnldc1
- Danio rerio (zebrafish): parn
- Oryza sativa japonica (Japanese rice): 4336259, 4345682, 9268289

Cross-references:
- GO: 0004535

References:
- Gao M et al. Interaction between a poly(A)-specific ribonuclease and the 5' cap influences mRNA deadenylation rates in vitro. Mol Cell 5:479-88 (2000) doi:10.1016/S1097-2765(00)80442-6
- Anastasakis D et al. Mammalian PNLDC1 is a novel poly(A) specific exonuclease with discrete expression during early development. Nucleic Acids Res 44:8908-8920 (2016) doi:10.1093/nar/gkw709
